MNXR154929: Butyryl-ACP (n-C4:0ACP) transport (transport mechanism unknown - evidence from biolog data)

Reaction: Butyryl-ACP (n-C4:0ACP) [side 1] = Butyryl-ACP (n-C4:0ACP) [side 2]
Mass and charge balanced. Transport between compartments.
Compounds:
- Butyryl-ACP (n-C4:0ACP) (MNXM90458; biggM:butACP), C15H27N2O8PS*, charge -1, SMILES [*]OP(=O)([O-])OCC(C)(C)C(O)C(=O)NCCC(=O)NCCSC(=O)CCC

The same reaction in each source database:
- BiGG BUTACP_Et (Butyryl-ACP (n-C4:0ACP) transport (transport mechanism unknown - evidence from biolog data)): Butyryl-ACP (n-C4:0ACP) [cytosol] = Butyryl-ACP (n-C4:0ACP) [extracellular]
- BiGG EX_butACP_e (Butyryl-ACP (n-C4:0ACP) exchange): Butyryl-ACP (n-C4:0ACP) [model boundary] = Butyryl-ACP (n-C4:0ACP) [extracellular]
